MIR4472-1 (Homo sapiens): relations recorded in Comparative Toxicogenomics Database

MIR4472-1 is affected by Lactic Acid [PMID 30851411].